Curated chemical-gene interactions, Comparative Toxicogenomics Database
Organism: organism not stated

The compound results in decreased expression of mRNA:
- UBE2D1, UBE2D2, UBE2D3, UBE2D4 (PMID 23095357)

The compound results in increased expression of:
- ATF5 (PMID 28861715)
- HMOX1 (PMID 14504288)
- MT1A (PMID 21297351)

The compound results in decreased activity of protein:
- HMOX1 (PMID 2912370)
- IDH1 (PMID 19944673)
- SLC13A1 (PMID 9486223)

The compound results in increased phosphorylation of protein:
- MAPK1, MAPK3 (PMID 26146868)
- HSF1 (PMID 11341981)

The compound results in increased secretion of protein:
- AGT, EDN1 (PMID 10993771)

The compound results in increased activity of protein:
- CASP3 (PMID 26146868)
- MTF1 (PMID 19040355)

The compound binds to protein:
- ESR1 (PMID 20153348)
- SH3GL2 (PMID 16023669)

The compound affects the activity of protein:
- SST, VIP (PMID 9392874)

The compound affects the localization of protein:
- BACH1 (PMID 15809329)

The compound results in increased expression of mRNA:
- HMOX1 (PMID 8630002)

Interactions in context:
- ATP7B protein alternative form binds to the compound (PMID 10830865)
- 1,2-bis(2-aminophenoxy)ethane N,N,N',N'-tetraacetic acid acetoxymethyl ester inhibits the reaction [the compound results in increased cleavage of CASP3 protein] (PMID 21544200)
- Egtazic Acid inhibits the reaction [the compound results in increased cleavage of CASP3 protein] (PMID 21544200)
- Resveratrol inhibits the reaction [the compound results in increased activity of CASP3 protein] (PMID 26146868)
- Trifluoperazine inhibits the reaction [the compound results in increased cleavage of CASP3 protein] (PMID 21544200)
- the compound binds to and results in increased activity of ESR1 protein (PMID 11751618)
- Resveratrol inhibits the reaction [the compound results in increased phosphorylation of MAPK1 protein] (PMID 26146868)
- 1,2-bis(2-aminophenoxy)ethane N,N,N',N'-tetraacetic acid acetoxymethyl ester inhibits the reaction [the compound results in increased activity of MAPK14 protein] (PMID 21544200)
- Resveratrol inhibits the reaction [the compound results in increased phosphorylation of MAPK3 protein] (PMID 26146868)
- MIOX protein promotes the reaction [the compound results in increased phosphorylation of MLKL protein] (PMID 35100813)
- MT1 protein affects the susceptibility to the compound (PMID 7254320)
- MT2A promoter polymorphism affects the abundance of the compound (PMID 25900616)
- SLC11A2 protein affects the transport of the compound (PMID 16552559)
- SLC11A2 protein affects the uptake of the compound (PMID 22562489)
- the compound inhibits the reaction [Cytochalasin B binds to SLC2A1 protein] (PMID 8942661)
- SLC39A8 protein results in increased uptake of the compound (PMID 22345571)
- the compound results in increased expression of and results in increased phosphorylation of TP53 protein (PMID 23095357)

Effects on cell and tissue processes:
- the compound results in increased apoptotic process, in Kidney Tubules, Cells, Cultured (PMID 21787653)
- GSTP1 protein inhibits the reaction [the compound results in increased apoptotic process], in Kidney Tubules, Cells, Cultured (PMID 21787653)
- the compound results in decreased cell population proliferation (PMID 26146868)
- Resveratrol inhibits the reaction [the compound results in decreased cell population proliferation] (PMID 26146868)
- the compound inhibits the reaction [MIOX protein results in increased cellular metabolic process], in Kidney Tubules, Proximal, Cell Line, Transformed (PMID 35100813)
- MIOX protein affects the reaction [the compound results in decreased cellular metabolic process], in Kidney Tubules, Proximal, Cell Line, Transformed (PMID 35100813)
- the compound results in decreased cellular response to DNA damage stimulus (PMID 26146868)
- Resveratrol inhibits the reaction [the compound results in decreased cellular response to DNA damage stimulus] (PMID 26146868)
- the compound affects the reaction [OXT protein results in increased excitatory postsynaptic potential], in Posterior Horn Cells, Cells, Cultured (PMID 9502799)
- the compound results in increased glucose transmembrane transport, in Fibroblasts (PMID 8942661)
- the compound inhibits the reaction [Tetradecanoylphorbol Acetate results in increased lymphocyte activation], in Lymphocytes (PMID 2784328)
- the compound affects ncRNA metabolic process (PMID 27864543)
- the compound affects regulation of DNA methylation (PMID 28887092)

Compound: Cadmium (MeSH D002104)
